Reactions with no subsystem in Scheffersomyces stipitis (part 8 of 8)
Subsystem of Caspeta2012 - Genome-scale metabolic network of Pichia stipitis (iSS884) (BioModels MODEL1507180022), a genome-scale metabolic model of Scheffersomyces stipitis. It holds 1086 reactions and 806 genes.

950. Decanoyl-[acyl-carrier protein]:malonyl-CoA
   Decanoyl-[acp]_C10H19OSR + NADP+_C21H29N7O17P3 ⇌ trans-Dec-2-enoyl-[acp]_C10H17OSR + H+_H + NADPH_C21H30N7O17P3  (mitochondria)
   Genes: PICST_39084 or PICST_34892 or PICST_53084

951. Tetradecanoyl-[acyl-carrier protein]:malonyl-CoA
   Tetradecanoyl-[acp]_C14H27OSR + NADP+_C21H29N7O17P3 ⇌ trans-Tetradec-2-enoyl-[acp]_C14H25OSR + H+_H + NADPH_C21H30N7O17P3  (mitochondria)
   Genes: PICST_39084 or PICST_34892 or PICST_53084

952. Hexadecanoyl-[acyl-carrier protein]:malonyl-CoA
   Hexadecanoyl-[acp]_C16H31OSR + NADP+_C21H29N7O17P3 ⇌ trans-Hexadec-2-enoyl-[acp]_C16H29OSR + H+_H + NADPH_C21H30N7O17P3  (mitochondria)
   Genes: PICST_39084 or PICST_34892 or PICST_53084

953. Dihydrofolate:NAD+ oxidoreductase
   Dihydrofolate_C19H21N7O6 + NAD+_C21H28N7O14P2 ⇌ Folate_C19H19N7O6 + H+_H + NADH_C21H29N7O14P2  (mitochondria)
   Genes: PICST_82622

954. 5,6,7,8-Tetrahydrofolate:NAD+ oxidoreductase
   Folate_C19H19N7O6 + 2 H+_H + 2 NADH_C21H29N7O14P2 → Tetrahydrofolate_C19H23N7O6 + 2 NAD+_C21H28N7O14P2  (mitochondria)
   Genes: PICST_82622

955. 5,10-Methylenetetrahydrofolate:glycine hydroxymethyltransferase
   Glycine_C2H5NO2 + 5,10-Methylenetetrahydrofolate_C20H23N7O6 + H2O_H2O ⇌ Tetrahydrofolate_C19H23N7O6 + L-Serine_C3H7NO3  (mitochondria)
   Genes: PICST_78806

956. S-Aminomethyldihydrolipoylprotein:(6S)-tetrahydrofolate
   S-Aminomethyldihydrolipoylprotein_C9H19N2OS2R + Tetrahydrofolate_C19H23N7O6 → Dihydrolipoylprotein_C8H16NOS2R + 5,10-Methylenetetrahydrofolate_C20H23N7O6 + NH3_NH3  (mitochondria)
   Genes: PICST_83560

957. dihydrolipoylprotein:NAD+ oxidoreductase
   Dihydrolipoylprotein_C8H16NOS2R + NAD+_C21H28N7O14P2 → Lipoylprotein_C8H14NOS2R + H+_H + NADH_C21H29N7O14P2  (mitochondria)
   Genes: PICST_36951

958. glycine:lipoylprotein oxidoreductase (decarboxylating and
   Glycine_C2H5NO2 + Lipoylprotein_C8H14NOS2R → S-Aminomethyldihydrolipoylprotein_C9H19N2OS2R + CO2_CO2  (mitochondria)
   Genes: PICST_75631

959. 5,6,7,8-Tetrahydrofolate:NADP+ oxidoreductase
   Folate_C19H19N7O6 + 2 H+_H + 2 NADH_C21H29N7O14P2 → Tetrahydrofolate_C19H23N7O6 + 2 NAD+_C21H28N7O14P2  (mitochondria)
   Genes: PICST_82622

960. (S)-malate:NAD+ oxidoreductase (decarboxylating)
   NAD+_C21H28N7O14P2 + (S)-Malate_C4H6O5 → Pyruvate_C3H4O3 + H+_H + CO2_CO2 + NADH_C21H29N7O14P2  (mitochondria)
   Genes: PICST_89732

961. pyruvate:pyruvate acetaldehydetransferase (decarboxylating);
   2 Pyruvate_C3H4O3 → CO2_CO2 + 2-Acetolactate_C5H8O4  (mitochondria)
   Genes: PICST_44973 and PICST_80460

962. 2-Acetolactate methylmutase
   2-Acetolactate_C5H8O4 → 3-Hydroxy-3-methyl-2-oxobutanoic acid_C5H8O4  (mitochondria)
   Genes: PICST_78299

963. pyruvate:pyruvate acetaldehydetransferase (decarboxylating);
   2 Pyruvate_C3H4O3 → CO2_CO2 + 2-Acetolactate_C5H8O4  (mitochondria)
   Genes: PICST_44973 and PICST_80460

964. 2-Acetolactate pyruvate-lyase (carboxylating)
   Pyruvate_C3H4O3 + 2-(alpha-Hydroxyethyl)thiamine diphosphate_C14H23N4O8P2S → Thiamin diphosphate_C12H19N4O7P2S + 2-Acetolactate_C5H8O4  (mitochondria)
   Genes: PICST_44973 and PICST_80460

965. 3-methyl-2-oxobutanoate dehydrogenase
   4-Methyl-2-oxopentanoate_C6H10O3 + Thiamin diphosphate_C12H19N4O7P2S → 3-Methyl-1-hydroxybutyl-ThPP_C17H29N4O8P2S + CO2_CO2  (mitochondria)

966. 3-methyl-2-oxobutanoate dehydrogenase
   3-Methyl-1-hydroxybutyl-ThPP_C17H29N4O8P2S + Enzyme N6-(lipoyl)lysine_C8H14NOS2R → [Dihydrolipoyllysine-residue (2-methylpropanoyl)transferase] S-(3-methylbutanoyl)dihydrolipoyllysine_C13H24NO2S2R + Thiamin diphosphate_C12H19N4O7P2S  (mitochondria)

967. (2S,3R)-3-hydroxybutane-1,2,3-tricarboxylate pyruvate-lyase
   (2S,3R)-3-Hydroxybutane-1,2,3-tricarboxylate_C7H10O7 ⇌ Pyruvate_C3H4O3 + Succinate_C4H6O4  (mitochondria)
   Genes: PICST_57236

968. protein N6-(dihydrolipoyl)lysine:NAD+ oxidoreductase
   Enzyme N6-(dihydrolipoyl)lysine_C8H16NOS2R + NAD+_C21H28N7O14P2 ⇌ H+_H + Enzyme N6-(lipoyl)lysine_C8H14NOS2R + NADH_C21H29N7O14P2  (mitochondria)
   Genes: PICST_36951

969. glutathione:NAD+ oxidoreductase
   Glutathione disulfide_C20H32N6O12S2 + H+_H + NADPH_C21H30N7O17P3 → 2 Glutathione_C10H17N3O6S + NADP+_C21H29N7O17P3  (mitochondria)
   Genes: PICST_40145 or PICST_42900

970. 5,10-methylenetetrahydrofolate:NAD+ oxidoreductase
   5,10-Methylenetetrahydrofolate_C20H23N7O6 + NADP+_C21H29N7O17P3 ⇌ 5,10-Methenyltetrahydrofolate_C20H22N7O6 + NADPH_C21H30N7O17P3  (mitochondria)
   Genes: PICST_73792 or PICST_80013 or PICST_88119

971. S-Aminomethyldihydrolipoylprotein:(6S)-tetrahydrofolate
   5,10-Methenyltetrahydrofolate_C20H22N7O6 + H2O_H2O → 5-Formyltetrahydrofolate_C20H23N7O7  (mitochondria)
   Genes: PICST_83560

972. 5-Formyltetrahydrofolate cyclo-ligase (ADP-forming)
   5-Formyltetrahydrofolate_C20H23N7O7 + H+_H + ATP_C10H16N5O13P3 → 5,10-Methenyltetrahydrofolate_C20H22N7O6 + ADP_C10H15N5O10P2 + Orthophosphate_H3PO4  (mitochondria)

973. 10-formyltetrahydrofolate:NADP+ oxidoreductase
   10-Formyltetrahydrofolate_C20H23N7O7 + H2O_H2O + NADP+_C21H29N7O17P3 → Tetrahydrofolate_C19H23N7O6 + H+_H + CO2_CO2 + NADPH_C21H30N7O17P3  (mitochondria)

974. Alternative oxidase
   2 H+_H + Ubiquinol + 0.5 Oxygen_O2 → H2O_H2O + Ubiquinone  (mitochondria)
   Genes: AOX_PICST

975. Oleoyl-[acyl-carrier protein] hydrolase
   Hexadecanoyl-[acp]_C16H31OSR + H2O_H2O → Acyl-carrier protein_HSR + Hexadecanoic acid_C16H32O2  (mitochondria)
   Genes: PICST_80966 and PICST_85125

976. Dodecanoyl-[acyl-carrier-protein] hydrolase
   Dodecanoyl-[acyl-carrier protein]_C12H23OSR + H2O_H2O → Acyl-carrier protein_HSR + Dodecanoic acid_C12H24O2  (mitochondria)
   Genes: PICST_80966 and PICST_85125

977. Tetradecanoyl-[acyl-carrier-protein] hydrolase
   Tetradecanoyl-[acp]_C14H27OSR + H2O_H2O → Acyl-carrier protein_HSR + Tetradecanoic acid_C14H28O2  (mitochondria)
   Genes: PICST_80966 and PICST_85125

978. acetyl-CoA:oxaloacetate C-acetyltransferase (thioester-hydrolysing)
   Acetyl-CoA_C23H38N7O17P3S + Oxaloacetate_C4H4O5 + H2O_H2O → CoA_C21H36N7O16P3S + Citrate_C6H8O7  (mitochondria)
   Genes: PICST_85554

979. Acetyl-CoA:L-homoserine O-acetyltransferase
   L-Homoserine_C4H9NO3 + Acetyl-CoA_C23H38N7O17P3S ⇌ O-Acetyl-L-homoserine_C6H11NO4 + CoA_C21H36N7O16P3S  (mitochondria)
   Genes: PICST_30795 or PICST_76901

980. succinyl-CoA:enzyme N6-(dihydrolipoyl)lysine S-succinyltransferase
   CoA_C21H36N7O16P3S + [Dihydrolipoyllysine-residue succinyltransferase] S-succinyldihydrolipoyllysine_C12H20NO4S2R → Enzyme N6-(dihydrolipoyl)lysine_C8H16NOS2R + Succinyl-CoA_C25H40N7O19P3S  (mitochondria)
   Genes: PICST_68297

981. citrate hydroxymutase
   Citrate_C6H8O7 ⇌ Isocitrate_C6H8O7  (mitochondria)
   Genes: PICST_85181 and PICST_90724

982. Isocitrate:NADP+ oxidoreductase
   NAD+_C21H28N7O14P2 + Isocitrate_C6H8O7 → H+_H + NADH_C21H29N7O14P2 + Oxalosuccinate_C6H6O7  (mitochondria)
   Genes: PICST_42313 or PICST_72104

983. ATP:NADH 2'-phosphotransferase
   NADH_C21H29N7O14P2 + ATP_C10H16N5O13P3 → ADP_C10H15N5O10P2 + NADPH_C21H30N7O17P3  (mitochondria)
   Genes: PICST_53028

984. oxalosuccinate carboxy-lyase (2-oxoglutarate-forming)
   Oxalosuccinate_C6H6O7 → CO2_CO2 + 2-Oxoglutarate_C5H6O5  (mitochondria)
   Genes: PICST_42313 or PICST_72104

985. L-Aspartate:2-oxoglutarate aminotransferase
   2-Oxoglutarate_C5H6O5 + L-Aspartate_C4H7NO4 ⇌ Oxaloacetate_C4H4O5 + L-Glutamate_C5H9NO4  (mitochondria)
   Genes: PICST_51039

986. N2-Acetyl-L-ornithine:L-glutamate N-acetyltransferase
   L-Glutamate_C5H9NO4 + N-Acetylornithine_C7H14N2O3 → N-Acetyl-L-glutamate_C7H11NO5 + L-Ornithine_C5H12N2O2  (mitochondria)
   Genes: PICST_60752

987. ATP:N-acetyl-L-glutamate 5-phosphotransferase
   ATP_C10H16N5O13P3 + N-Acetyl-L-glutamate_C7H11NO5 → ADP_C10H15N5O10P2 + N-Acetyl-L-glutamate 5-phosphate_C7H12NO8P  (mitochondria)
   Genes: PICST_55623

988. L-Glutamate:tRNA(Glu) ligase (AMP-forming)
   tRNA(Glu) + ATP_C10H16N5O13P3 + L-Glutamate_C5H9NO4 → AMP_C10H14N5O7P + L-Glutamyl-tRNA(Glu) + Diphosphate_P2H4O7  (mitochondria)
   Genes: PICST_57984

989. Nicotinamide amidohydrolase
   Nicotinamide_C6H6N2O + H2O_H2O ⇌ NH3_NH3 + Nicotinate_C6H5NO2  (mitochondria)
   Genes: PICST_33075

990. Nicotinate D-ribonucleotide:diphosphate phosphoribosyltransferase
   Nicotinate_C6H5NO2 + 5-Phospho-alpha-D-ribose 1-diphosphate_C5H13O14P3 → Nicotinate D-ribonucleotide_C11H15NO9P + Diphosphate_P2H4O7  (mitochondria)

991. ATP:nicotinamide-nucleotide adenylyltransferase
   Nicotinate D-ribonucleotide_C11H15NO9P + ATP_C10H16N5O13P3 → Deamino-NAD+_C21H27N6O15P2 + Diphosphate_P2H4O7  (mitochondria)
   Genes: PICST_81173

992. Deamido-NAD+:L-glutamine amido-ligase (AMP-forming)
   L-Glutamine_C5H10N2O3 + Deamino-NAD+_C21H27N6O15P2 + ATP_C10H16N5O13P3 + H2O_H2O → AMP_C10H14N5O7P + NAD+_C21H28N7O14P2 + Diphosphate_P2H4O7 + L-Glutamate_C5H9NO4  (mitochondria)

993. L-proline:(acceptor) oxidoreductase
   L-Proline_C5H9NO2 + NAD+_C21H28N7O14P2 → H+_H + NADH_C21H29N7O14P2 + (S)-1-Pyrroline-5-carboxylate_C5H7NO2  (mitochondria)
   Genes: PICST_84147

994. Non enzymatic
   L-Glutamate 5-semialdehyde_C5H9NO3 ⇌ H2O_H2O + (S)-1-Pyrroline-5-carboxylate_C5H7NO2  (mitochondria)

995. ATPase
   ATP_C10H16N5O13P3 + H2O_H2O → ADP_C10H15N5O10P2 + Orthophosphate_H3PO4  (mitochondria)

996. NAD+ phosphohydrolase
   NAD+_C21H28N7O14P2 + H2O_H2O → AMP_C10H14N5O7P + Nicotinamide D-ribonucleotide_C11H15N2O8P  (mitochondria)

997. ATP:nicotinamide-nucleotide adenylyltransferase
   Nicotinamide D-ribonucleotide_C11H15N2O8P + ATP_C10H16N5O13P3 → NAD+_C21H28N7O14P2 + Diphosphate_P2H4O7  (mitochondria)
   Genes: PICST_81173

998. ATP:NAD+ 2'-phosphotransferase
   NAD+_C21H28N7O14P2 + ATP_C10H16N5O13P3 → ADP_C10H15N5O10P2 + NADP+_C21H29N7O17P3  (mitochondria)
   Genes: PICST_53028 or PICST_87580

999. 2-Hydroxybutane-1,2,4-tricarboxylate hydro-lyase
   Homocitrate_C7H10O7 ⇌ Homo-cis-aconitate_C7H8O6 + H2O_H2O  (mitochondria)
   Genes: PICST_88705

1000. Homoisocitrate hydro-lyase
   Homoisocitrate_C7H10O7 ⇌ Homo-cis-aconitate_C7H8O6 + H2O_H2O  (mitochondria)
   Genes: PICST_88705

1001. (2S,3R)-3-Hydroxybutane-1,2,3-tricarboxylate hydro-lyase
   (2S,3R)-3-Hydroxybutane-1,2,3-tricarboxylate_C7H10O7 ⇌ (Z)-But-2-ene-1,2,3-tricarboxylate_C7H8O6 + H2O_H2O  (mitochondria)

1002. Asp-tRNA(Asn):L-glutamine amido-ligase (ADP-forming)
   L-Glutamine_C5H10N2O3 + L-Aspartyl-tRNA(Asn) + ATP_C10H16N5O13P3 + H2O_H2O → L-Asparaginyl-tRNA(Asn) + ADP_C10H15N5O10P2 + Orthophosphate_H3PO4 + L-Glutamate_C5H9NO4  (mitochondria)
   Genes: PICST_52015

1003. Glu-tRNA(Gln):L-glutamine amido-ligase(ADP-forming)
   L-Glutamine_C5H10N2O3 + L-Glutamyl-tRNA(Gln) + ATP_C10H16N5O13P3 + H2O_H2O → Glutaminyl-tRNA + ADP_C10H15N5O10P2 + Orthophosphate_H3PO4 + L-Glutamate_C5H9NO4  (mitochondria)
   Genes: PICST_52015

1004. 2-oxoglutarate dehydrogenase complex: oxoglutarate dehydrogenase
   Enzyme N6-(lipoyl)lysine_C8H14NOS2R + 3-Carboxy-1-hydroxypropyl-ThPP_C16H25N4O10P2S → Thiamin diphosphate_C12H19N4O7P2S + [Dihydrolipoyllysine-residue succinyltransferase] S-succinyldihydrolipoyllysine_C12H20NO4S2R  (mitochondria)
   Genes: PICST_79721

1005. L-Serine:tRNA(Ser) ligase (AMP-forming)
   L-Serine_C3H7NO3 + tRNA(Ser) + ATP_C10H16N5O13P3 → AMP_C10H14N5O7P + L-Seryl-tRNA(Ser) + Diphosphate_P2H4O7  (mitochondria)
   Genes: PICST_60912

1006. L-serine:tRNASec ligase (AMP-forming)
   L-Serine_C3H7NO3 + tRNA(Sec) + ATP_C10H16N5O13P3 → AMP_C10H14N5O7P + L-Seryl-tRNA(Sec) + Diphosphate_P2H4O7  (mitochondria)
   Genes: PICST_60912

1007. Decanoyl-[acyl-carrier protein]:malonyl-[acyl-carrier-protein]
   Malonyl-[acyl-carrier protein]_C3H3O3SR + Decanoyl-[acp]_C10H19OSR → Acyl-carrier protein_HSR + 3-Oxododecanoyl-[acp]_C12H21O2SR + CO2_CO2  (mitochondria)
   Genes: PICST_64208

1008. Tetradecanoyl-[acyl-carrier protein]:malonyl-[acyl-carrier-protein]
   Malonyl-[acyl-carrier protein]_C3H3O3SR + Tetradecanoyl-[acp]_C14H27OSR → Acyl-carrier protein_HSR + 3-Oxohexadecanoyl-[acp]_C16H29O2SR + CO2_CO2  (mitochondria)
   Genes: PICST_64208

1009. acyl-[acyl-carrier-protein]:malonyl-[acyl-carrier-protein]
   Malonyl-[acyl-carrier protein]_C3H3O3SR + Hexadecanoyl-[acp]_C16H31OSR → Acyl-carrier protein_HSR + 3-Oxostearoyl-[acp]_C18H33O2SR + CO2_CO2  (mitochondria)
   Genes: PICST_64208

1010. (S)-2-Aceto-2-hydroxybutanoate pyruvate-lyase (carboxylating)
   2-Oxobutanoate_C4H6O3 + 2-(alpha-Hydroxyethyl)thiamine diphosphate_C14H23N4O8P2S → (S)-2-Aceto-2-hydroxybutanoate_C6H10O4 + Thiamin diphosphate_C12H19N4O7P2S  (mitochondria)
   Genes: PICST_44973 and PICST_80460

1011. (R)-2,3-Dihydroxy-3-methylpentanoate:NADP+ oxidoreductase
   (S)-2-Aceto-2-hydroxybutanoate_C6H10O4 → (R)-3-Hydroxy-3-methyl-2-oxopentanoate_C6H10O4  (mitochondria)
   Genes: PICST_78299

1012. (S)-Lactate:ferricytochrome-c 2-oxidoreductase
   2 Ferricytochrome c_C42H44FeN8O8S2R4 + (R)-Lactate_C3H6O3 → 2 Ferrocytochrome c_C42H44FeN8O8S2R4 + Pyruvate_C3H4O3 + 2 H+_H  (mitochondria)
   Genes: PICST_89565 or PICST_31583 or PICST_52647

1013. Electron-transferring-flavoprotein:ubiquinone oxidoreductase
   Reduced electron-transferring flavoprotein + Ubiquinone ⇌ Electron-transferring flavoprotein + Ubiquinol  (mitochondria)
   Genes: PICST_49344

1014. octanoyl-[acp]:protein N6-octanoyltransferase
   Octanoyl-[acp]_C8H15OSR + Apoprotein_NH2R → Acyl-carrier protein_HSR + Enzyme N6-(octanoyl)lysine  (mitochondria)
   Genes: PICST_62311

1015. protein N6-(octanoyl)lysine:sulfur sulfurtransferase
   Enzyme N6-(octanoyl)lysine + 2 Sulfur_S + 2 S-Adenosyl-L-methionine_C15H22N6O5S → 2 L-Methionine_C5H11NO2S + 2 5'-Deoxyadenosine_C10H13N5O3 + Enzyme N6-(lipoyl)lysine_C8H14NOS2R  (mitochondria)
   Genes: PICST_86231

1016. L-Methionine:tRNAMet ligase (AMP-forming)
   L-Methionine_C5H11NO2S + tRNA(Met) + ATP_C10H16N5O13P3 → AMP_C10H14N5O7P + L-Methionyl-tRNA + Diphosphate_P2H4O7  (mitochondria)
   Genes: PICST_81660

1017. 10-Formyltetrahydrofolate:L-methionyl-tRNA N-formyltransferase
   10-Formyltetrahydrofolate_C20H23N7O7 + L-Methionyl-tRNA → Tetrahydrofolate_C19H23N7O6 + N-Formylmethionyl-tRNA  (mitochondria)
   Genes: PICST_52982

1018. Glycosyltransferases
   GDP-D-mannose_C16H25N5O16P2 + G00004 → GDP_C10H15N5O11P2 + G00005  (cytosol)
   Genes: PICST_45091 or PICST_54201 or PICST_72561 or PICST_76016 or PICST_53938 or PICST_34399 or PICST_54322 or PICST_29656 or PICST_58858 or PICST_53825 or PICST_73033 or PICST_75433 or PICST_29880 or PICST_51290 or PICST_51290 or PICST_73033 or PICST_43096 or PICST_83561 or PICST_71165

1019. dolichyl-diphosphooligosaccharide---protein glycotransferase
   Protein asparagine_C5H7N3O3R2 + G00008 → Dolichyl diphosphate + G00009  (cytosol)
   Genes: PICST_82607 or PICST_86222

1020. Coq2
   all-trans-Hexaprenyl diphosphate_C30H52O7P2 + 4-Hydroxybenzoate_C7H6O3 → 3-Hexaprenyl-4-hydroxybenzoate_C37H54O3 + Diphosphate_P2H4O7  (mitochondria)

1021. Enzyme not yet characterized
   3-Hexaprenyl-4-hydroxybenzoate_C37H54O3 + Oxygen_O2 → 3-Hexaprenyl-4,5-dihydroxybenzoate_C37H54O4  (mitochondria)

1022. Coq3
   S-Adenosyl-L-methionine_C15H22N6O5S + 3-Hexaprenyl-4,5-dihydroxybenzoate_C37H54O4 → S-Adenosyl-L-homocysteine_C14H20N6O5S + 3-Hexaprenyl-4-hydroxy-5-methoxybenzoate_C38H56O4 + H+_H  (mitochondria)
   Genes: PICST_31991

1023. 3-Hexaprenyl-4-hydroxy-5-methoxybenzoate
   3-Hexaprenyl-4-hydroxy-5-methoxybenzoate_C38H56O4 → 2-Hexaprenyl-6-methoxyphenol_C37H56O2 + CO2_CO2  (mitochondria)

1024. Coq5
   2-Hexaprenyl-6-methoxyphenol_C37H56O2 + Oxygen_O2 → 2-Hexaprenyl-6-methoxy-1,4-benzoquinone_C37H54O3 + H2O_H2O  (mitochondria)

1025. ubiquinone/menaquinone biosynthesis methyltransferase
   S-Adenosyl-L-methionine_C15H22N6O5S + 2-Hexaprenyl-6-methoxy-1,4-benzoquinone_C37H54O3 → S-Adenosyl-L-homocysteine_C14H20N6O5S + 2-Hexaprenyl-3-methyl-6-methoxy-1,4-benzoquinone_C38H56O3  (mitochondria)
   Genes: PICST_71892

1026. O3-acetyl-L-serine:hydrogen-sulfide
   O-Acetyl-L-serine_C5H9NO4 + Hydrogen sulfide_H2S → L-Cysteine_C3H7NO2S + Acetate_C2H4O2  (mitochondria)
   Genes: PICST_30734 or PICST_59891

1027. L-cysteine:[ThiI] sulfurtransferase
   L-Cysteine_C3H7NO2S + [Enzyme]-cysteine_C4H6N2O2SR2 → L-Alanine_C3H7NO2 + [Enzyme]-S-sulfanylcysteine_C4H6N2O2S2R2  (mitochondria)
   Genes: PICST_85588

1028. L-Alanine:tRNA(Ala) ligase (AMP-forming)
   L-Alanine_C3H7NO2 + tRNA(Ala) + ATP_C10H16N5O13P3 → AMP_C10H14N5O7P + L-Alanyl-tRNA + Diphosphate_P2H4O7  (mitochondria)

1029. L-Cysteine:tRNA(Cys) ligase (AMP-forming)
   L-Cysteine_C3H7NO2S + tRNA(Cys) + ATP_C10H16N5O13P3 → AMP_C10H14N5O7P + L-Cysteinyl-tRNA(Cys) + Diphosphate_P2H4O7  (mitochondria)

1030. Transferring phosphorus-containing groups
   Nicotinate D-ribonucleoside_C11H14NO6 + ATP_C10H16N5O13P3 → Nicotinate D-ribonucleotide_C11H15NO9P + ADP_C10H15N5O10P2  (mitochondria)

1031. Transferases
   Nicotinate D-ribonucleoside_C11H14NO6 + ATP_C10H16N5O13P3 → Nicotinate D-ribonucleotide_C11H15NO9P + ADP_C10H15N5O10P2  (mitochondria)

1032. octanoyl-[acp]:sulfur sulfurtransferase
   Octanoyl-[acp]_C8H15OSR + 2 Sulfur_S + 2 S-Adenosyl-L-methionine_C15H22N6O5S → 2 L-Methionine_C5H11NO2S + 2 5'-Deoxyadenosine_C10H13N5O3 + Lipoyl-[acp]_C8H13OS3R  (mitochondria)
   Genes: PICST_86231

1033. lipoyl-[acp]:protein N6-lipoyltransferase
   Apoprotein_NH2R + Lipoyl-[acp]_C8H13OS3R → Acyl-carrier protein_HSR + Enzyme N6-(lipoyl)lysine_C8H14NOS2R  (mitochondria)
   Genes: PICST_62311

1034. 1-Acyl-sn-glycero-3-phosphoethanolamine aldehydohydrolase
   H2O_H2O + 1-Acyl-sn-glycero-3-phosphoethanolamine → 0.3415 (9Z)-Octadecenoic acid_C18H34O2 + sn-glycero-3-Phosphoethanolamine + 0.167 Hexadecanoic acid + 0.0305 Octadecanoic acid + 0.293 (9Z,12Z)-Octadecadienoic acid + 0.1265 (9Z,12Z,15Z)-Octadecatrienoic acid  (extracellular)
   Genes: PICST_48846 or PICST_69971 or PICST_81360 or PICST_82807

1035. Chitin amidohydrolase
   H2O_H2O + Chitin → Chitosan + Acetate_C2H4O2  (extracellular)
   Genes: PICST_43807

1036. orotidine-5'-phosphate carboxy-lyase (UMP-forming)
   Orotidine 5'-phosphate_C10H13N2O11P → CO2_CO2 + UMP_C9H13N2O9P  (cytosol)
   Genes: PICST_50417

1037. Uroporphyrinogen I carboxy-lyase
   Uroporphyrinogen I_C40H44N4O16 → 4 CO2_CO2 + Coproporphyrinogen I_C36H44N4O8  (cytosol)
   Genes: PICST_46716

1038. Phsophatidyl-L-serine carboxy-lyase
   Phosphatidylserine_C8H12NO10PR2 → Phosphatidylethanolamine_C7H12NO8PR2 + CO2_CO2  (mitochondria)
   Genes: PICST_32693

1039. 5-aminolevulinate hydro-lyase (adding 5-aminolevulinate and
   2 5-Aminolevulinate_C5H9NO3 → 2 H2O_H2O + Porphobilinogen_C10H14N2O4  (cytosol)
   Genes: PICST_54024

1040. (3R)-3-Hydroxybutanoyl-[acyl-carrier-protein] hydro-lyase
   (3R)-3-Hydroxybutanoyl-[acyl-carrier protein]_C4H7O2SR → But-2-enoyl-[acyl-carrier protein]_C4H5OSR + H2O_H2O  (cytosol)
   Genes: PICST_80966 and PICST_85125

1041. (3R)-3-Hydroxybutanoyl-[acyl-carrier-protein] hydro-lyase
   (R)-3-Hydroxyhexanoyl-[acp]_C6H11O2SR → trans-Hex-2-enoyl-[acp]_C6H9OSR + H2O_H2O  (cytosol)
   Genes: PICST_80966 and PICST_85125

1042. (3R)-3-Hydroxybutanoyl-[acyl-carrier-protein] hydro-lyase
   (3R)-3-Hydroxyoctanoyl-[acyl-carrier protein]_C8H15O2SR → trans-Oct-2-enoyl-[acp]_C8H13OSR + H2O_H2O  (cytosol)
   Genes: PICST_80966 and PICST_85125

1043. (3R)-3-Hydroxybutanoyl-[acyl-carrier-protein] hydro-lyase
   (3R)-3-Hydroxydecanoyl-[acyl-carrier protein]_C10H19O2SR → trans-Dec-2-enoyl-[acp]_C10H17OSR + H2O_H2O  (cytosol)
   Genes: PICST_80966 and PICST_85125

1044. (3R)-3-Hydroxybutanoyl-[acyl-carrier-protein] hydro-lyase
   (R)-3-Hydroxydodecanoyl-[acp]_C12H23O2SR → trans-Dodec-2-enoyl-[acp]_C12H21OSR + H2O_H2O  (cytosol)
   Genes: PICST_80966 and PICST_85125

1045. (3R)-3-Hydroxypalmitoyl-[acyl-carrier-protein] hydro-lyase
   (3R)-3-Hydroxytetradecanoyl-[acyl-carrier protein]_C14H27O2SR → trans-Tetradec-2-enoyl-[acp]_C14H25OSR + H2O_H2O  (cytosol)
   Genes: PICST_80966 and PICST_85125

1046. (3R)-3-Hydroxypalmitoyl-[acyl-carrier-protein] hydro-lyase
   (3R)-3-Hydroxypalmitoyl-[acyl-carrier protein]_C16H31O2SR → trans-Hexadec-2-enoyl-[acp]_C16H29OSR + H2O_H2O  (cytosol)
   Genes: PICST_80966 and PICST_85125

1047. (3R)-3-Hydroxybutanoyl-[acyl-carrier-protein] hydro-lyase
   (3R)-3-Hydroxybutanoyl-[acyl-carrier protein]_C4H7O2SR → But-2-enoyl-[acyl-carrier protein]_C4H5OSR + H2O_H2O  (mitochondria)

1048. (3R)-3-Hydroxybutanoyl-[acyl-carrier-protein] hydro-lyase
   (3R)-3-Hydroxybutanoyl-[acyl-carrier protein]_C4H7O2SR → But-2-enoyl-[acyl-carrier protein]_C4H5OSR + H2O_H2O  (mitochondria)

1049. (3R)-3-Hydroxypalmitoyl-[acyl-carrier-protein] hydro-lyase
   (3R)-3-Hydroxytetradecanoyl-[acyl-carrier protein]_C14H27O2SR → trans-Tetradec-2-enoyl-[acp]_C14H25OSR + H2O_H2O  (mitochondria)

1050. (3R)-3-Hydroxypalmitoyl-[acyl-carrier-protein] hydro-lyase
   (3R)-3-Hydroxytetradecanoyl-[acyl-carrier protein]_C14H27O2SR → trans-Tetradec-2-enoyl-[acp]_C14H25OSR + H2O_H2O  (mitochondria)

1051. (3R)-3-Hydroxybutanoyl-[acyl-carrier-protein] hydro-lyase
   (3R)-3-Hydroxybutanoyl-[acyl-carrier protein]_C4H7O2SR → But-2-enoyl-[acyl-carrier protein]_C4H5OSR + H2O_H2O  (mitochondria)

1052. (3R)-3-Hydroxybutanoyl-[acyl-carrier-protein] hydro-lyase
   (3R)-3-Hydroxybutanoyl-[acyl-carrier protein]_C4H7O2SR → But-2-enoyl-[acyl-carrier protein]_C4H5OSR + H2O_H2O  (mitochondria)

1053. (3R)-3-Hydroxybutanoyl-[acyl-carrier-protein] hydro-lyase
   (R)-3-Hydroxyhexanoyl-[acp]_C6H11O2SR → trans-Hex-2-enoyl-[acp]_C6H9OSR + H2O_H2O  (mitochondria)

1054. (3R)-3-Hydroxybutanoyl-[acyl-carrier-protein] hydro-lyase
   (3R)-3-Hydroxyoctanoyl-[acyl-carrier protein]_C8H15O2SR → trans-Oct-2-enoyl-[acp]_C8H13OSR + H2O_H2O  (mitochondria)

1055. (3R)-3-Hydroxybutanoyl-[acyl-carrier-protein] hydro-lyase
   (3R)-3-Hydroxydecanoyl-[acyl-carrier protein]_C10H19O2SR → trans-Dec-2-enoyl-[acp]_C10H17OSR + H2O_H2O  (mitochondria)

1056. (3R)-3-Hydroxybutanoyl-[acyl-carrier-protein] hydro-lyase
   (R)-3-Hydroxydodecanoyl-[acp]_C12H23O2SR → trans-Dodec-2-enoyl-[acp]_C12H21OSR + H2O_H2O  (mitochondria)

1057. (3R)-3-Hydroxypalmitoyl-[acyl-carrier-protein] hydro-lyase
   (3R)-3-Hydroxypalmitoyl-[acyl-carrier protein]_C16H31O2SR → trans-Hexadec-2-enoyl-[acp]_C16H29OSR + H2O_H2O  (mitochondria)

1058. 2-Hydroxybutane-1,2,3-tricarboxylate hydro-lyase
   2-Methylcitrate_C7H10O7 → (Z)-But-2-ene-1,2,3-tricarboxylate_C7H8O6 + H2O_H2O  (mitochondria)
   Genes: PICST_43263

1059. (R)-2,3-Dihydroxy-3-methylpentanoate hydro-lyase
   (R)-2,3-Dihydroxy-3-methylpentanoate_C6H12O4 → (S)-3-Methyl-2-oxopentanoic acid_C6H10O3 + H2O_H2O  (cytosol)
   Genes: PICST_75802

1060. 2-Phospho-D-glycerate 2,3-phosphomutase
   2-Phospho-D-glycerate_C3H7O7P ⇌ 3-Phospho-D-glycerate_C3H7O7P  (cytosol)
   Genes: PICST_48292 or PICST_70394 or PICST_89865

1061. alpha-D-Glucose 1-phosphate 1,6-phosphomutase
   alpha-D-Glucose 1-phosphate_C6H13O9P ⇌ alpha-D-Glucose 6-phosphate_C6H13O9P  (cytosol)
   Genes: PICST_77218 or PICST_91072

1062. 1D-myo-inositol-3-phosphate lyase (isomerizing)
   alpha-D-Glucose 6-phosphate_C6H13O9P → 1D-myo-Inositol 3-phosphate_C6H13O9P  (cytosol)
   Genes: PICST_29246

1063. tRNA-uridine uracilmutase
   tRNA uridine ⇌ tRNA pseudouridine  (cytosol)
   Genes: PICST_58964

1064. tRNA-uridine uracilmutase
   tRNA uridine ⇌ tRNA pseudouridine  (mitochondria)
   Genes: PICST_63360

1065. tRNA-uridine uracilmutase
   tRNA ⇌ tRNAP  (mitochondria)
   Genes: PICST_33477 or PICST_61490 or PICST_83606 or PICST_65944

1066. L-Tyrosine:tRNA(Tyr) ligase (AMP-forming)
   L-Tyrosine_C9H11NO3 + tRNA(Tyr) + ATP_C10H16N5O13P3 → AMP_C10H14N5O7P + L-Tyrosyl-tRNA(Tyr) + Diphosphate_P2H4O7  (mitochondria)
   Genes: PICST_31908

1067. L-Aspartate:tRNA(Asp) ligase (AMP-forming)
   tRNA(Asp) + ATP_C10H16N5O13P3 + L-Aspartate_C4H7NO4 → AMP_C10H14N5O7P + L-Aspartyl-tRNA(Asp) + Diphosphate_P2H4O7  (mitochondria)
   Genes: PICST_61618

1068. Glycine:tRNA(Gly) ligase (AMP-forming)
   Glycine_C2H5NO2 + tRNA(Gly) + ATP_C10H16N5O13P3 → AMP_C10H14N5O7P + Glycyl-tRNA(Gly) + Diphosphate_P2H4O7  (mitochondria)

1069. L-Proline:tRNA(Pro) ligase (AMP-forming)
   L-Proline_C5H9NO2 + tRNA(Pro) + ATP_C10H16N5O13P3 → AMP_C10H14N5O7P + L-Prolyl-tRNA(Pro) + Diphosphate_P2H4O7  (mitochondria)
   Genes: PICST_84407

1070. L-Glutamine:tRNA(Gln) ligase (AMP-forming)
   L-Glutamine_C5H10N2O3 + tRNA(Gln) + ATP_C10H16N5O13P3 → AMP_C10H14N5O7P + Glutaminyl-tRNA + Diphosphate_P2H4O7  (mitochondria)

1071. L-Arginine:tRNA(Arg) ligase (AMP-forming)
   L-Arginine_C6H14N4O2 + tRNA(Arg) + ATP_C10H16N5O13P3 → AMP_C10H14N5O7P + L-Arginyl-tRNA(Arg) + Diphosphate_P2H4O7  (mitochondria)

1072. L-Tryptophan -tRNA(Trp) ligase (AMP-forming)
   L-Tryptophan_C11H12N2O2 + tRNA(Trp) + ATP_C10H16N5O13P3 → AMP_C10H14N5O7P + L-Tryptophanyl-tRNA(Trp) + Diphosphate_P2H4O7  (mitochondria)
   Genes: PICST_46284

1073. L-Phenylalanine:tRNA(Ala) ligase (AMP-forming)
   L-Phenylalanine_C9H11NO2 + tRNA(Phe) + ATP_C10H16N5O13P3 → AMP_C10H14N5O7P + L-Phenylalanyl-tRNA(Phe) + Diphosphate_P2H4O7  (mitochondria)
   Genes: PICST_55301

1074. L-Histidine:tRNA(His) ligase (AMP-forming)
   L-Histidine_C6H9N3O2 + tRNA(His) + ATP_C10H16N5O13P3 → AMP_C10H14N5O7P + L-Histidyl-tRNA(His) + Diphosphate_P2H4O7  (mitochondria)

1075. L-Asparagine:tRNA(Asn) ligase (AMP-forming)
   L-Asparagine_C4H8N2O3 + tRNA(Asn) + ATP_C10H16N5O13P3 → AMP_C10H14N5O7P + L-Asparaginyl-tRNA(Asn) + Diphosphate_P2H4O7  (mitochondria)
   Genes: PICST_84563

1076. L-Threonine:tRNA(Thr) ligase (AMP-forming)
   L-Threonine_C4H9NO3 + tRNA(Thr) + ATP_C10H16N5O13P3 → AMP_C10H14N5O7P + L-Threonyl-tRNA(Thr) + Diphosphate_P2H4O7  (mitochondria)
   Genes: PICST_47981

1077. L-Leucine:tRNA(Leu) ligase (AMP-forming)
   L-Leucine_C6H13NO2 + tRNA(Leu) + ATP_C10H16N5O13P3 → AMP_C10H14N5O7P + L-Leucyl-tRNA + Diphosphate_P2H4O7  (mitochondria)
   Genes: PICST_56543

1078. L-Isoleucine:tRNA(Ile) ligase (AMP-forming)
   L-Isoleucine_C6H13NO2 + tRNA(Ile) + ATP_C10H16N5O13P3 → AMP_C10H14N5O7P + L-Isoleucyl-tRNA(Ile) + Diphosphate_P2H4O7  (mitochondria)
   Genes: PICST_63933

1079. L-Lysine:tRNALys ligase (AMP-forming)
   L-Lysine_C6H14N2O2 + tRNA(Lys) + ATP_C10H16N5O13P3 → AMP_C10H14N5O7P + L-Lysyl-tRNA + Diphosphate_P2H4O7  (mitochondria)
   Genes: PICST_42797 or PICST_74513

1080. L-Valine:tRNAVal ligase (AMP-forming)
   L-Valine_C5H11NO2 + tRNA(Val) + ATP_C10H16N5O13P3 → AMP_C10H14N5O7P + L-Valyl-tRNA(Val) + Diphosphate_P2H4O7  (mitochondria)
   Genes: PICST_72245

1081. Uptake of Inositol
   → myo-Inositol_C6H12O6  (cytosol)
   Genes: PICST_80454

1082. L-Arabinose permease
   L-Arabinose (m862) → L-Arabinose (m861)  (cytosol)

1083. Coproporphyrinogen:oxygen oxidoreductase(decarboxylating)
   Oxygen_O2 + Coproporphyrinogen III_C36H44N4O8 → 2 CO2_CO2 + 2 H2O_H2O + Protoporphyrinogen IX_C34H40N4O4  (cytosol)
   Genes: PICST_64368

1084. 6,7-Dimethyl-8-(1-D-ribityl)lumazine:6,7-dimethyl-8-(1-D-ribityl)lumazine 2,3-butanediyltransferase
   2 6,7-Dimethyl-8-(1-D-ribityl)lumazine_C13H18N4O6 → 5-Amino-6-(1-D-ribitylamino)uracil_C9H16N4O6 + Riboflavin_C17H20N4O6  (cytosol)

1085. Uroporphyrinogen-III carboxy-lyase
   Uroporphyrinogen III_C40H44N4O16 → 4 CO2_CO2 + Coproporphyrinogen III_C36H44N4O8  (cytosol)
   Genes: PICST_46716

1086. (S)-2,3-Epoxysqualene mutase (cyclizing, lanosterol-forming)
   (S)-2,3-Epoxysqualene_C30H50O → Lanosterol_C30H50O  (cytosol)
   Genes: PICST_77382